Methionine sets up a hierarchical metabolic response leading to anabolism
Methionine coordinates a hierarchically organized anabolic program enabling proliferation. Adhish S. Walvekar, et al. Mol Biol Cell. 2018 Dec 15;29(26):3183-3200. PMC6340205, FIGURE 3:

Methionine sets up a hierarchical metabolic response leading to anabolism. (A) Grouping of the methionine-induced genes, focusing on amino acid and nucleotide metabolism. The schematic shows the methionine-responsive genes in various amino acid and nucleotide biosynthesis pathways, along with their fold changes in gene expression (indicated by the color bar). The substrates/cofactors produced by the PPP-GDH-PLP node (see ) for the individual steps in these pathways is also mapped on to the schematic. Note that all gene products induced by methionine in these pathways use PPP intermediates, NADPH, PLP and/or glutamine/glutamate (indicated within gray ovals) in their biochemical reactions. (B) A bird’s-eye view description of the amino acid biosynthesis steps regulated by methionine, with metabolically expensive or inexpensive steps indicated. Each bead (or filled circle) represents a step in the pathway (prepared according to the individual amino acid pathways shown at https://pathway.yeastgenome.org/; details in Supplemental Figures 4 and 5). A step is considered expensive (red) when it is either the entry point or the exit point or if it involves ATP utilization or reduction. All the rest of the steps are considered inexpensive (gray). Methionine-induced steps are shown with a yellow fill at the centre of the circle for the given step. p = 7.4e-5 (Fisher’s exact test) for methionine-dependent induction of genes encoding the critical, rate-limiting, or costly steps in amino acid biosynthesis (not significant for the inexpensive steps). (C) A proposed hierarchical organization of the methionine-mediated anabolic remodeling. Methionine induces expression of genes in the PPP-GDH-PLP node, which provides precursors for the key steps in the biosynthesis of all other amino acids and nucleotides, and these steps are also directly induced by methionine.
